(2,2,3-trimethyl-5-oxocyclopent-3-enyl)acetyl-CoA 1,5-monooxygenase
KEGG ortholog K21730
Symbol: otemo
EC: 1.14.13.160

Reactions catalysed
  [(1R)-2,2,3-Trimethyl-5-oxocyclopent-3-enyl]acetyl-CoA + Oxygen + NADPH + H+ <=> [(2R)-3,3,4-Trimethyl-6-oxo-3,6-dihydro-1H-pyran-2-yl]acetyl-CoA + NADP+ + H2O (R10044)

Pathways
  Pinene, camphor and geraniol degradation (map00907)
  Microbial metabolism in diverse environments (map01120)

Functional classification
  Enzymes > 1. Oxidoreductases > 1.14  Acting on paired donors, with incorporation or reduction of molecular oxygen > 1.14.13  With NADH or NADPH as one donor, and incorporation of one atom of oxygen into the other donor > 1.14.13.160  (2,2,3-trimethyl-5-oxocyclopent-3-enyl)acetyl-CoA 1,5-monooxygenase

Cross-references
  COG: COG2072

References
  Leisch H et al. Cloning, Baeyer-Villiger biooxidations, and structures of the camphor pathway 2-oxo-Delta(3)-4,5,5-trimethylcyclopentenylacetyl-coenzyme A monooxygenase of Pseudomonas putida ATCC 17453. Appl Environ Microbiol 78:2200-12 (2012) doi:10.1128/AEM.07694-11
  Kadow M et al. Completing the series of BVMOs involved in camphor metabolism of Pseudomonas putida NCIMB 10007 by identification of the two missing genes, their functional expression in E. coli, and biochemical characterization. Appl Microbiol Biotechnol 96:419-29 (2012) doi:10.1007/s00253-011-3859-1
